Receptor: PTPRZ1
Organism: Homo sapiens
Protein name: Receptor-type tyrosine-protein phosphatase zeta

Ligands in cell-cell communication lists:
PTN (Pleiotrophin): listed by Baccin 2019 (via LIANA), CellChatDB (via LIANA), CellChatDB v2, CellPhoneDB v5, CellTalkDB, Cellinker (via LIANA), ConnectomeDB2025, EMBRACE (via LIANA), HPMR (via LIANA), ICELLNET v2, LIANA consensus, LRdb, NicheNet v1, NicheNet v2, OmniPath ligrecextra, Pavlicev 2017, Qiao 2014, Ramilowski 2015, connectomeDB2020, iTALK; PTN signalling; secreted signaling; Signaling by Pleiotrophin; ligand-receptor; secreted ligand; literature supported; stimulation; PMID 28356350, 25620911, 25644401, 28569747, 10706604, 16814777, 10212223, 16713569
MDK (Midkine): listed by Baccin 2019 (via LIANA), CellChatDB (via LIANA), CellChatDB v2, CellPhoneDB (via LIANA), CellPhoneDB v5, CellTalkDB, Cellinker (via LIANA), ConnectomeDB2025, EMBRACE (via LIANA), LIANA consensus, LRdb, NicheNet v1, NicheNet v2, OmniPath ligrecextra, Pavlicev 2017, Qiao 2014, Ramilowski 2015, connectomeDB2020, iTALK; MK signalling; secreted signaling; Signaling by Midkine; ligand-receptor; secreted ligand; inferred from the human pair; literature supported; PMID 28356350, 10212223, 16713569
TNC (Tenascin): listed by Baccin 2019 (via LIANA), ConnectomeDB2025, EMBRACE (via LIANA), ICELLNET v2, LIANA consensus, LRdb, NicheNet v2, OmniPath ligrecextra, Ramilowski 2015, connectomeDB2020, iTALK; secreted ligand; putative; PMID 11313993, 20689858, 37356715
CNTN1 (Contactin-1): listed by Cellinker (via LIANA), ConnectomeDB2025, HPMR (via LIANA), ICELLNET v2, LIANA consensus, NicheNet v1, NicheNet v2, connectomeDB2020; plasma membrane ligand; predicted; PMID 7628014, 21969550, 10103110, 20133774
IL34 (Interleukin-34): listed by ConnectomeDB2025, ICELLNET v2, LIANA consensus, NicheNet v2, connectomeDB2020; secreted ligand; PMID 23744080
L1CAM (Neural cell adhesion molecule L1): listed by Baccin 2019 (via LIANA), LIANA consensus, NicheNet v2, connectomeDB2020; plasma membrane; secreted ligand; PMID 9117260
NCAM1 (Neural cell adhesion molecule 1): listed by Baccin 2019 (via LIANA), LIANA consensus, NicheNet v2, connectomeDB2020; plasma membrane ligand; PMID 9117260
HMGB1 (High mobility group protein B1): listed by NicheNet v1, Qiao 2014; predicted
TNF (Tumor necrosis factor): listed by NicheNet v1, Qiao 2014; predicted
VEGFA (Vascular endothelial growth factor A, long form): listed by ConnectomeDB2025, NicheNet v1; predicted; PMID 25644401
Acetaldehyde: listed by MetaLinksDB; metabolite binding; score 482
D-Malic acid: listed by MetaLinksDB; metabolite binding; score 517
D-Mannose: listed by MetaLinksDB; metabolite binding; score 425
Glutathione: listed by MetaLinksDB; metabolite binding; score 482
Glycine: listed by MetaLinksDB; metabolite binding; score 620
LGALS3 (Galectin-3): listed by NicheNet v1; predicted
Potassium: listed by MetaLinksDB; metabolite binding; score 425
TNR (Tenascin-R): listed by ConnectomeDB2025; inferred from the human pair; PMID 37356715